2-Oxopimelate (cpd16397) in ModelSEED biochemistry

formula C7H8O5, charge -2, mass 172.0; SMILES O=C([O-])CCCCC(=O)C(=O)[O-]; InChIKey HABHUTWTLGRDDU-UHFFFAOYSA-L

Synonyms: 2-Oxoheptanedionic acid; 2-ketoheptanedionate(2-); 2-ketopimelate(2-); 2-oxoheptanedioate; 2-oxoheptanedionate; 2-oxoheptanedionate(2-); 2-oxoheptanedionic acid; alpha-Ketopimelate

KEGG C16588; MetaCyc CPD-291; ChEBI 72701

Formed in:
- NAD + 1-Hydroxypentane-1,2,5-tricarboxylate <=> NADH + CO2 + 2-Oxopimelate (rxn11745, EC 1.1.1.-)
- NAD + (-)threo-iso(homo)2citrate <=> NADH + CO2 + 2-Oxopimelate (rxn39886)
Consumed in:
- H2O + Acetyl-CoA + 2-Oxopimelate <=> CoA + H+ + (R)-(homo)3citrate (rxn11859, EC 4.1.3.-)